# Cyclopenthiazide Drug Metabolism (PW132465)

Organism: Homo sapiens
Category: Metabolic

## Summary
Cyclopenthiazide is a drug that is not metabolized by the human body as determined by current research and biotransformer analysis. Cyclopenthiazide passes through the liver and is then excreted from the body mainly through the kidney.

## Proteins
Solute carrier organic anion transporter family member 1B1 (SLCO1B1, Q9Y6L6)

## Compounds and other labels in the diagram
Liver

## References
PMID 29126136